Pathway figure: A WUSCHEL-Independent Stem Cell Specification Pathway Is Repressed by PHB, PHV and CNA in Arabidopsis
Paper: A WUSCHEL-Independent Stem Cell Specification Pathway Is Repressed by PHB, PHV and CNA in Arabidopsis. Chunghee Lee, et al. PLoS One. 2015;10(5):e0126006. PMC4444308, F11
Automatic matches of the figure's words to Homo sapiens gene names (unchecked): AGO1, AGO2

Caption: A model for regulatory control of stem cells at the shoot meristem is shown. We propose WUS and PHB/PHV/CNA antagonistically control meristem development. Speculation that either REV or an unknown factor (X) drives meristem development in the absence of WUS and PHB/PHV/CNA is also shown.
